BRD2 (Homo sapiens): relations recorded in Comparative Toxicogenomics Database
Pathway Commons computed the links between genes from records about chemicals. Many just mean that two genes share a chemical or a treatment in the cited papers.

BRD2 changes the state of CXCL8 [PMID 26212199].
BRD2 is affected by 17beta-estradiol [PMID 11179685]; 2,3,7,8-tetrachlorodibenzodioxine [PMID 11179685]; 3,3'-diindolylmethane [PMID 11179685]; CGP 52608 [PMID 28238834]; Cuprizon [PMID 34122009]; FR900359 [PMID 37730182]; Lactic Acid [PMID 30851411]; N(alpha)-methyl-L-tryptophan [PMID 31054353]; Selenium [PMID 19244175]; Vitamin E [PMID 19244175]; acrolein [PMID 32699268]; acrylamide [PMID 32763439]; alpha-pinene [PMID 32699268]; aristolochic acid A [PMID 33212167]; azoxystrobin [PMID 33512557]; benzatropine [PMID 34122009]; benzo[a]pyrene diol epoxide I [PMID 19150397]; birabresib [PMID 27388964]; bisphenol A [PMID 25181051, 29275510, 30816183, 30903817, 31601247, 34947998]; cadmium dichloride [PMID 25596134]; caffeine [PMID 35688186]; chloroacetaldehyde [PMID 25596134]; chloropicrin [PMID 26352163]; cidofovir anhydrous [PMID 25596134]; cisplatin [PMID 19561079, 21151649, 25596134].
BRD2 is affected by clodronic acid [PMID 25596134]; cobalt dichloride [PMID 19320972]; copper(II) sulfate [PMID 19549813]; coumarin [PMID 35688186]; cyclosporin A [PMID 25562108, 25596134]; deguelin [PMID 33512557]; diazinon [PMID 22964155]; diethylstilbestrol [PMID 36621641]; dioxygen [PMID 25596134, 27292261]; doxorubicin [PMID 19277126, 29803840]; fulvestrant [PMID 31601247]; ifosfamide [PMID 25596134]; iron dichloride [PMID 35984750]; ivermectin [PMID 32959892]; leflunomide [PMID 28988120]; methyl methanesulfonate [PMID 23649840]; methylisothiazolinone [PMID 31629900]; methylmercury chloride [PMID 28001369]; nickel sulfate [PMID 18651567]; ozone [PMID 32699268]; paracetamol [PMID 21420995, 26497421, 26690555, 33387578]; picoxystrobin [PMID 33512557]; pyrimidines [PMID 25281741]; quercetin [PMID 21632981]; quinazolines [PMID 25281741].
BRD2 is affected by ribonucleotide; temozolomide [PMID 31758290]; testosterone enanthate [PMID 17440010]; tunicamycin [PMID 22378314]; valproic acid [PMID 29154799]; volatile organic compound [PMID 32699268].
BRD2 is in a complex with BCL2L1; RORA.